# Glutathione-regulated potassium-efflux system ancillary protein KefF (kefF, b0046, UniProt P0A754)

Organism: Escherichia coli K-12 MG1655
EC: 1.6.5.2
General function: potassium ion transport
Specific function: Regulatory subunit of a potassium efflux system that confers protection against electrophiles. Required for full activity of KefC. Shows redox enzymatic activity, but this enzymatic activity is not required for activation of KefC. Can use a wide range of substrates, including electrophilic quinones, and its function could be to reduce the redox toxicity of electrophilic quinones in parallel with acting as triggers for the KefC efflux system.

## Pathways
Ubiquinone and other terpenoid-quinone biosynthesis (ec00130)

## Reactions
NADH + NADPH + Hydrogen ion + Quinone <=> NAD + NADP + Hydroquinone

## Gene Ontology
Function: electron carrier activity; FMN binding; NAD(P)H dehydrogenase (quinone) activity; plasma membrane; positive regulation of ion transmembrane transporter activity; positive regulation of potassium ion transmembrane transport; potassium ion transport